3-Methyl-2-oxopentanoate
KEGG compound C03465
Also called: 2-Oxo-3-methylvalerate

[Properties]
* Formula: C6H10O3
* Exact mass: 130.0630
* Mol weight: 130.14

[Cross-references]
* CAS: 1460-34-0
* PubChem: 6284
* ChEBI: 28654 35932
* J-GLOBAL: J268.899I J39.560I
